Causal activity model. Organism: Mus musculus.

1. activity of Abcb1a [mutant phenotype: PMID 26250653]
   is causally upstream of or within step 2 (xenobiotic transport) [mutant phenotype: PMID 26250653]
2. xenobiotic transport
   occurs in: brain [PMID 26250653]

Gene products: Abcb1a

Model: Abcb1a mouse PMID:26250653